Pathway: L-valine biosynthesis
Organism: Methanobrevibacter smithii (strain ATCC 35061 / DSM 861 / OCM 144 / PS)

Class: Amino-acid biosynthesis

Sub-pathway: L-valine from pyruvate
Step 2 of 4: Ketol-acid reductoisomerase (NADP(+)), gene ilvC (Msm_1222), UniProt A5UMJ9, EC 1.1.1.86
  (2R)-2,3-dihydroxy-3-methylbutanoate + NADP(+) = (2S)-2-acetolactate + NADPH + H(+) [RHEA:22068]
  (2R,3R)-2,3-dihydroxy-3-methylpentanoate + NADP(+) = (S)-2-ethyl-2-hydroxy-3-oxobutanoate + NADPH + H(+) [RHEA:13493]
  Cofactors: Mg(2+)
  Function: Involved in the biosynthesis of branched-chain amino acids (BCAA). Catalyzes an alkyl-migration followed by a ketol-acid reduction of (S)-2-acetolactate (S2AL) to yield (R)-2,3-dihydroxy-isovalerate. In the isomerase reaction, S2AL is rearranged via a Mg-dependent methyl migration to produce 3-hydroxy-3-methyl-2-ketobutyrate (HMKB). In the reductase reaction, this 2-ketoacid undergoes a metal-dependent reduction by NADPH to yield (R)-2,3-dihydroxy-isovalerate.
  Evidence for the pathway: by sequence model
Step 3 of 4: Dihydroxy-acid dehydratase, gene ilvD (Msm_1237), UniProt A5UML4, EC 4.2.1.9
  (2R)-2,3-dihydroxy-3-methylbutanoate => 3-methyl-2-oxobutanoate + H2O [RHEA:24809]
  (2R,3R)-2,3-dihydroxy-3-methylpentanoate => (S)-3-methyl-2-oxopentanoate + H2O [RHEA:27694]
  Cofactors: [2Fe-2S] cluster, Mg(2+)
  Function: Functions in the biosynthesis of branched-chain amino acids. Catalyzes the dehydration of (2R,3R)-2,3-dihydroxy-3-methylpentanoate (2,3-dihydroxy-3-methylvalerate) into 2-oxo-3-methylpentanoate (2-oxo-3-methylvalerate) and of (2R)-2,3-dihydroxy-3-methylbutanoate (2,3-dihydroxyisovalerate) into 2-oxo-3-methylbutanoate (2-oxoisovalerate), the penultimate precursor to L-isoleucine and L-valine, respectively.
  Evidence for the pathway: by sequence model
